Reaction: UDP + Lc3Cer = Lactosylceramide + UDP-N-acetyl-D-glucosamine
Not balanced or not checked.
Compounds:
- UDP (MNXM1102130; keggG:G10619)
- Lc3Cer (MNXM729846; keggG:G00036)
- Lactosylceramide (MNXM732117; keggG:G00092)
- UDP-N-acetyl-D-glucosamine (MNXM736712; keggG:G10610)

The same reaction in each source database:
- KEGG: UDP-N-acetyl-D-glucosamine + Lactosylceramide <=> UDP + Lc3Cer

Names: lactosylceramide 1,3-N-acetyl-beta-D-glucosaminyltransferase
EC numbers: 2.4.1.206 (lactosylceramide 1,3-N-acetyl-beta-D-glucosaminyltransferase)
Source identifiers: KEGG R05971
MetaNetX MNXR148766
